Data on one enzyme class from the literature (BRENDA) (part 2 of 3)
Reaction: cleavage of the C-terminal propeptide at Ala-/-Asp in type I and II procollagens and at Arg-/-Asp in type III

Inhibitors (-) (continued):
- methyl [4-(5-[(1R)-4-cyclohexyl-1-[2-(hydroxyamino)-2-oxoethyl]butyl]-1,2,4-oxadiazol-3-yl)phenyl]amidosulfite; Homo sapiens [Fish 2007]
- methyl [5-(5-[(1R)-4-cyclohexyl-1-[2-(hydroxyamino)-2-oxoethyl]butyl]-1,2,4-oxadiazol-3-yl)pyridin-2-yl]amidosulfite; Homo sapiens [Fish 2007]
- MnCl2; Gallus gallus [Hojima 1985]
- N-[(5-[(1R)-4-cyclohexyl-1-[2-(hydroxyamino)-2-oxoethyl]butyl]-1,2,4-oxadiazol-3-yl)carbonyl]glycine; Homo sapiens [Bailey 2008]
- N-[(hydroxyamino)methyl]-L-alpha-aspartyl-N-methyl-L-alpha-glutamine; Homo sapiens [Turtle 2012]
- N-[2-(4-methoxyphenyl)ethyl]-4-(methylsulfonyl)-N-(2-sulfanylethyl)benzenesulfonamide; Homo sapiens [Turtle 2012]
- N-[2-(4-methoxyphenyl)ethyl]-4-(methylsulfonyl)-N-(3-sulfanylpropyl)benzenesulfonamide; Homo sapiens [Turtle 2012]
- N-[2-[carbamoyl(hydroxy)amino]ethyl]-N-[2-(4-methoxyphenyl)ethyl]-4-(methylsulfonyl)benzenesulfonamide; Homo sapiens [Turtle 2012]
- N-ethylmaleimide (inhibits at 20 mM); Homo sapiens [Kessler 2004]
- N-hydroxy-4-[[(4-methoxyphenyl)sulfonyl](2-phenylethyl)amino]butanamide; Homo sapiens [Turtle 2012]
- N-hydroxy-4-[[(4-methoxyphenyl)sulfonyl](phenyl)amino]butanamide; Homo sapiens [Turtle 2012]
- N-hydroxy-N2-(4-methoxybenzyl)-N2-[(4-methoxyphenyl)sulfonyl]glycinamide; Homo sapiens [Turtle 2012]
- N-hydroxy-N2-(4-methoxyphenyl)-N2-[(4-methoxyphenyl)sulfonyl]glycinamide; Homo sapiens [Turtle 2012]
- N-hydroxy-N2-[(4-methoxyphenyl)sulfonyl]-L-alpha-asparagine; Homo sapiens [Turtle 2012]
- N-hydroxy-N2-[(4-methoxyphenyl)sulfonyl]-N2-(2-phenylethyl)glycinamide; Homo sapiens [Turtle 2012]
- N-hydroxy-N2-[(4-methoxyphenyl)sulfonyl]-N2-[4-(trifluoromethyl)benzyl]glycinamide; Homo sapiens [Turtle 2012]
- N-hydroxy-N2-[(4-methoxyphenyl)sulfonyl]-N2-phenylglycinamide; Homo sapiens [Turtle 2012]
- N-hydroxy-N2-[2-(4-methoxyphenyl)ethyl]-N2-[(4-methoxyphenyl)sulfonyl]glycinamide; Homo sapiens [Turtle 2012]
- N-hydroxy-N3-(2-phenylethyl)-N3-(phenylsulfonyl)-beta-alaninamide; Homo sapiens [Turtle 2012]
- N-hydroxy-N3-(4-methoxyphenyl)-N3-[(4-methoxyphenyl)sulfonyl]-beta-alaninamide; Homo sapiens [Turtle 2012]
- N-hydroxy-N3-[(4-[[(4-methoxyphenyl)carbamoyl]amino]phenyl)sulfonyl]-N3-[2-(4-methoxyphenyl)ethyl]-beta-alaninamide; Homo sapiens [Turtle 2012]
- N-hydroxy-N3-[(4-methoxyphenyl)sulfonyl]-beta-alaninamide; Homo sapiens [Turtle 2012]
- N-hydroxy-N3-[(4-methoxyphenyl)sulfonyl]-N3-(2-phenylethyl)-beta-alaninamide; Homo sapiens [Turtle 2012]
- N-hydroxy-N3-[(4-methoxyphenyl)sulfonyl]-N3-[2-(4-nitrophenyl)ethyl]-beta-alaninamide; Homo sapiens [Turtle 2012]
- N-hydroxy-N3-[(4-methoxyphenyl)sulfonyl]-N3-[2-(4-sulfamoylphenyl)ethyl]-beta-alaninamide; Homo sapiens [Turtle 2012]
- N-hydroxy-N3-[(4-methoxyphenyl)sulfonyl]-N3-[2-(morpholin-4-yl)ethyl]-beta-alaninamide; Homo sapiens [Turtle 2012]
- N-hydroxy-N3-[(4-methoxyphenyl)sulfonyl]-N3-[2-(pyridin-2-yl)ethyl]-beta-alaninamide; Homo sapiens [Turtle 2012]
- N-hydroxy-N3-[(4-methoxyphenyl)sulfonyl]-N3-phenyl-b-alaninamide; Homo sapiens [Turtle 2012]
- N-hydroxy-N3-[2-(2-methoxyphenyl)ethyl]-N3-[(4-methoxyphenyl)sulfonyl]-beta-alaninamide (45% inhibition at 0.010 mM); Homo sapiens [Turtle 2012]
- N-hydroxy-N3-[2-(3-methoxyphenyl)ethyl]-N3-[(4-methoxyphenyl)sulfonyl]-beta-alaninamide; Homo sapiens [Turtle 2012]
- N-hydroxy-N3-[2-(4-methoxyphenyl)ethyl]-N3-([4-[(methylcarbamoyl)amino]phenyl]sulfonyl)-beta-alaninamide; Homo sapiens [Turtle 2012]
- N-hydroxy-N3-[2-(4-methoxyphenyl)ethyl]-N3-([4-[(phenoxycarbamoyl)amino]phenyl]sulfonyl)-beta-alaninamide; Homo sapiens [Turtle 2012]
- N-hydroxy-N3-[2-(4-methoxyphenyl)ethyl]-N3-([4-[(phenylcarbamoyl)amino]phenyl]sulfonyl)-beta-alaninamide; Homo sapiens [Turtle 2012]
- N-hydroxy-N3-[2-(4-methoxyphenyl)ethyl]-N3-[(4-[[(2-phenylethyl)carbamoyl]amino]phenyl)sulfonyl]-beta-alaninamide; Homo sapiens [Turtle 2012]
- N-hydroxy-N3-[2-(4-methoxyphenyl)ethyl]-N3-[(4-methoxyphenyl)sulfonyl]-beta-alaninamide; Homo sapiens [Turtle 2012]
- N-hydroxy-N3-[2-(4-methoxyphenyl)ethyl]-N3-[[2-(methylsulfonyl)phenyl]sulfonyl]-beta-alaninamide; Homo sapiens [Turtle 2012]
- N-hydroxy-N3-[2-(4-methoxyphenyl)ethyl]-N3-[[4-([[4-(trifluoromethyl)phenyl]carbamoyl]amino)phenyl]sulfonyl]-beta-alaninamide; Homo sapiens [Turtle 2012]
- N-hydroxy-N3-[2-(4-methoxyphenyl)ethyl]-N3-[[4-(methylsulfonyl)phenyl]sulfonyl]-beta-alaninamide; Homo sapiens [Turtle 2012]
- N-hydroxy-N3-[[2-(N'-hydroxycarbamimidoyl)phenyl]sulfonyl]-N3-[2-(4-methoxyphenyl)ethyl]-beta-alaninamide; Homo sapiens [Turtle 2012]
- N-hydroxy-N3-[[3-(N'-hydroxycarbamimidoyl)phenyl]sulfonyl]-N3-[2-(4-methoxyphenyl)ethyl]-beta-alaninamide; Homo sapiens [Turtle 2012]
- N-hydroxy-N3-[[4-(N'-hydroxycarbamimidoyl)phenyl]sulfonyl]-N3-[2-(4-methoxyphenyl)ethyl]-beta-alaninamide; Homo sapiens [Turtle 2012]
- N2-(4-chlorobenzyl)-N-hydroxy-N2-[(4-methoxyphenyl)sulfonyl]glycinamide; Homo sapiens [Turtle 2012]
- N2-(4-fluorobenzyl)-N-hydroxy-N2-[(4-methoxyphenyl)sulfonyl]glycinamide; Homo sapiens [Turtle 2012]
- N2-(butylsulfonyl)-N-hydroxy-N2-[2-(4-methoxyphenyl)ethyl]glycinamide; Homo sapiens [Turtle 2012]
- N2-(diphenylmethyl)-N-hydroxy-N2-[(4-methoxyphenyl)sulfonyl]glycinamide; Homo sapiens [Turtle 2012]
- N2-[2-(4-methoxyphenyl)ethyl]-N2-[[4-(methylsulfonyl)phenyl]sulfonyl]-N-sulfanylglycinamide; Homo sapiens [Turtle 2012]
- N2-[2-(carboxymethyl)-4-(hydroxyamino)-4-oxobutanoyl]-N-methyl-L-alpha-glutamine; Homo sapiens [Turtle 2012]
- N2-[3-carboxy-2-(sulfanylmethyl)propanoyl]-N-methyl-L-alpha-glutamine; Homo sapiens [Turtle 2012]
- N2-benzyl-N-hydroxy-N2-[(4-methoxyphenyl)sulfonyl]-L-alpha-asparagine; Homo sapiens [Turtle 2012]
- N2-benzyl-N-hydroxy-N2-[(4-methoxyphenyl)sulfonyl]glycinamide; Homo sapiens [Turtle 2012]
- N2-butan-2-yl-N-hydroxy-N2-[(4-methoxyphenyl)sulfonyl]glycinamide; Homo sapiens [Turtle 2012]
- N3-([4-[(biphenyl-4-ylcarbamoyl)amino]phenyl]sulfonyl)-N-hydroxy-N3-[2-(4-methoxyphenyl)ethyl]-beta-alaninamide; Homo sapiens [Turtle 2012]
- N3-([4-[(diphenoxycarbamoyl)amino]phenyl]sulfonyl)-N-hydroxy-N3-[2-(4-methoxyphenyl)ethyl]-beta-alaninamide; Homo sapiens [Turtle 2012]
- N3-([4-[(diphenylcarbamoyl)amino]phenyl]sulfonyl)-N-hydroxy-N3-[2-(4-methoxyphenyl)ethyl]-beta-alaninamide; Homo sapiens [Turtle 2012]
- N3-([4-[amino(phenylsulfonyl)methyl]phenyl]sulfonyl)-N-hydroxy-N3-[2-(4-methoxyphenyl)ethyl]-beta-alaninamide; Homo sapiens [Turtle 2012]
- N3-(butylsulfonyl)-N-hydroxy-N3-[2-(4-methoxyphenyl)ethyl]-beta-alaninamide; Homo sapiens [Turtle 2012]
- N3-(cyclohexylmethyl)-N-hydroxy-N3-[(4-methoxyphenyl)sulfonyl]-beta-alaninamide; Homo sapiens [Turtle 2012]
- N3-[(4-[[(4-chlorophenyl)carbamoyl]amino]phenyl)sulfonyl]-N-hydroxy-N3-[2-(4-methoxyphenyl)ethyl]-beta-alaninamide; Homo sapiens [Turtle 2012]
- N3-[(4-tert-butylphenyl)sulfonyl]-N-hydroxy-N3-(2-phenylethyl)-beta-alaninamide; Homo sapiens [Turtle 2012]
- N3-[2-(3,4-dimethoxyphenyl)ethyl]-N-hydroxy-N3-[(4-methoxyphenyl)sulfonyl]-beta-alaninamide; Homo sapiens [Turtle 2012]
- N3-[2-(4-methoxyphenyl)ethyl]-N3-[[4-(methylsulfonyl)phenyl]sulfonyl]-N-sulfanyl-beta-alaninamide; Homo sapiens [Turtle 2012]
- N3-benzyl-N-hydroxy-N3-[(4-methoxyphenyl)sulfonyl]-beta-alaninamide; Homo sapiens [Turtle 2012]
- N3-butan-2-yl-N-hydroxy-N3-[(4-methoxyphenyl)sulfonyl]-beta-alaninamide; Homo sapiens [Turtle 2012]
- Na2SO4; Gallus gallus [Hojima 1985]
- Na3PO4; Gallus gallus [Hojima 1985]
- NaCl (inhibits at 200-500 mM); Homo sapiens [Kessler 2004]
- NEM; Mus musculus [Kessler 1986]
- NH4Cl (weak); Gallus gallus [Hojima 1985]
- NiCl2; Gallus gallus [Hojima 1985]
- Ovostatin (weak); Gallus gallus [Hojima 1985]
- pepstatin; Gallus gallus [Davidson 1979]
- pepstatin (A); Gallus gallus [Hojima 1985]
- pepstatin (not); Mus musculus [Kessler 1986]
- phenyl [(5-[(1R)-4-cyclohexyl-1-[2-(hydroxyamino)-2-oxoethyl]butyl]-1,2,4-oxadiazol-3-yl)methyl]amidosulfite; Homo sapiens [Fish 2007]
- phosphoramidon (weak); Gallus gallus [Hojima 1985]
- PMSF (weak); Gallus gallus [Hojima 1985]
- pyridin-2-yl [(5-[(1R)-4-cyclohexyl-1-[2-(hydroxyamino)-2-oxoethyl]butyl]-1,2,4-oxadiazol-3-yl)methyl]amidosulfite; Homo sapiens [Fish 2007]
- pyridin-3-yl [(5-[(1R)-4-cyclohexyl-1-[2-(hydroxyamino)-2-oxoethyl]butyl]-1,2,4-oxadiazol-3-yl)methyl]amidosulfite; Homo sapiens [Fish 2007]
- reduced glutathione; Gallus gallus [Hojima 1985]
- SDS; Gallus gallus [Hojima 1985]
- small molecule ox(adi)azolyl-hydroxamic acid derivates; Homo sapiens [Kessler 2004]
- sulfonamide hydrxamate derivates of ornithine analogs; Homo sapiens [Kessler 2004]
- Synthetic peptides (with amino acid sequences similar to the amino acid sequence around the sites at which the C-propeptides are cleaved during the conversion of procollagen to collagen in vivo, e.g. Tyr-Tyr-Arg-Ala-Asp-Asp-Ala, 35-60% inhibition at 6-12 mM, shorter peptides containing the Ala-Asp bond cleaved by the enzyme are less effective); Gallus gallus [Njieha 1982]
- Tris-HCl buffer (inhibits at 200-500 mM); Homo sapiens [Kessler 2004]
- Tyr-Tyr-Arg-Ala-Asp-Asp-Ala (weak inhibitor); Homo sapiens [Kessler 2004]
- ZnCl2; Gallus gallus, Homo sapiens [Hojima 1985, Hojima 1994, Kessler 2004]

IC50:
- 0.0000018 mM for 5-[(1R)-4-cyclohexyl-1-[2-(hydroxyamino)-2-oxoethyl]butyl]-N-[(3,4-dimethoxyphenyl)sulfonyl]-1,2,4-oxadiazole-3-carboxamide; Homo sapiens [Fish 2007]
- 0.000002 mM for (3R)-6-cyclohexyl-N-hydroxy-3-(3-pyridin-4-yl-1,2,4-oxadiazol-5-yl)hexanamide; Homo sapiens [Fish 2007]
- 0.000003 mM for (3R)-3-(3-[[acetyl(methyl)amino]methyl]-1,2,4-oxadiazol-5-yl)-6-cyclohexyl-N-hydroxyhexanamide; Homo sapiens [Fish 2007]
- 0.000003 mM for methyl 4-(5-[(1R)-4-cyclohexyl-1-[2-(hydroxyamino)-2-oxoethyl]butyl]-1,2,4-oxadiazol-3-yl)piperidine-1-sulfinate; Homo sapiens [Fish 2007]
- 0.000003 mM for methyl [4-(5-[(1R)-4-cyclohexyl-1-[2-(hydroxyamino)-2-oxoethyl]butyl]-1,2,4-oxadiazol-3-yl)phenyl]amidosulfite; Homo sapiens [Fish 2007]
- 0.000005 mM for (3R)-6-cyclohexyl-N-hydroxy-3-[3-(morpholin-4-ylmethyl)-1,2,4-oxadiazol-5-yl]hexanamide; Homo sapiens [Fish 2007]
- 0.000006 mM for (3R)-3-[3-[(cyclobutylamino)methyl]-1,2,4-oxadiazol-5-yl]-6-cyclohexyl-N-hydroxyhexanamide; Homo sapiens [Fish 2007]
- 0.000006 mM for (3R)-6-cyclohexyl-3-[3-[(cyclopropylamino)methyl]-1,2,4-oxadiazol-5-yl]-N-hydroxyhexanamide; Homo sapiens [Fish 2007]
- 0.000006 mM for (3R)-6-cyclohexyl-N-hydroxy-3-[3-(pyridin-2-ylmethyl)-1,2,4-oxadiazol-5-yl]hexanamide; Homo sapiens [Fish 2007]
- 0.000006 mM for (3R)-6-cyclohexyl-N-hydroxy-3-[3-(pyridin-3-ylmethyl)-1,2,4-oxadiazol-5-yl]hexanamide; Homo sapiens [Fish 2007]
- 0.000006 mM for 2-(5-[(1R)-4-cyclohexyl-1-[2-(hydroxyamino)-2-oxoethyl]butyl]-1,2,4-oxadiazol-3-yl)pyridine-4-carboxylic acid; Homo sapiens [Fish 2007]
- 0.000006 mM for 3-(5-[(1R)-4-cyclohexyl-1-[2-(hydroxyamino)-2-oxoethyl]butyl]-1,2,4-oxadiazol-3-yl)benzoic acid; Homo sapiens [Fish 2007]
- 0.000007 mM for 5-[(1R)-4-cyclohexyl-1-[2-(hydroxyamino)-2-oxoethyl]butyl]-N-(phenylsulfonyl)-1,2,4-oxadiazole-3-carboxamide; Homo sapiens [Fish 2007]
- 0.000008 mM for (3R)-6-cyclohexyl-N-hydroxy-3-(3-[[(2-hydroxy-1,1-dimethylethyl)amino]methyl]-1,2,4-oxadiazol-5-yl)hexanamide; Homo sapiens [Fish 2007]
- 0.000008 mM for (3R)-6-cyclohexyl-N-hydroxy-3-[3-[6-(4-methylpiperazin-1-yl)pyridin-3-yl]-1,2,4-oxadiazol-5-yl]hexanamide; Homo sapiens [Fish 2007]
- 0.00001 mM for (3R)-3-[3-[(tert-butylamino)methyl]-1,2,4-oxadiazol-5-yl]-6-cyclohexyl-N-hydroxyhexanamide; Homo sapiens [Fish 2007]
- 0.00001 mM for (3R)-6-cyclohexyl-3-[3-(2,4-dioxo-1,2,3,4-tetrahydropyrimidin-5-yl)-1,2,4-oxadiazol-5-yl]-N-hydroxyhexanamide; Homo sapiens [Fish 2007]
- 0.00001 mM for 5-[(3R)-6-cyclohexyl-1-(hydroxyamino)-1-oxohexan-3-yl]-N,N-dimethyl-1,2,4-oxadiazole-3-carboxamide; Homo sapiens [Bailey 2008]
- 0.00001 mM for N-hydroxy-N3-[2-(4-methoxyphenyl)ethyl]-N3-([4-[(phenoxycarbamoyl)amino]phenyl]sulfonyl)-beta-alaninamide (pH and temperature not specified in the publication); Homo sapiens [Turtle 2012]
- 0.000011 mM for methyl [(5-[(1R)-4-cyclohexyl-1-[2-(hydroxyamino)-2-oxoethyl]butyl]-1,2,4-oxadiazol-3-yl)methyl]amidosulfite; Homo sapiens [Fish 2007]
- 0.000013 mM for (3R)-6-cyclohexyl-N-hydroxy-3-[3-[(4-hydroxypiperidin-1-yl)methyl]-1,2,4-oxadiazol-5-yl]hexanamide; Homo sapiens [Fish 2007]
- 0.000013 mM for (3R)-6-cyclohexyl-N-hydroxy-3-[3-[6-(methylamino)pyridin-3-yl]-1,2,4-oxadiazol-5-yl]hexanamide; Homo sapiens [Fish 2007]
- 0.000014 mM for (3R)-6-cyclohexyl-N-hydroxy-3-(3-pyrazin-2-yl-1,2,4-oxadiazol-5-yl)hexanamide; Homo sapiens [Fish 2007]
- 0.000014 mM for (3R)-6-cyclohexyl-N-hydroxy-3-(3-pyrimidin-5-yl-1,2,4-oxadiazol-5-yl)hexanamide; Homo sapiens [Fish 2007]
- 0.000014 mM for 5-[(1R)-4-cyclohexyl-1-[2-(hydroxyamino)-2-oxoethyl]butyl]-N-[(4-methylphenyl)sulfonyl]-1,2,4-oxadiazole-3-carboxamide; Homo sapiens [Fish 2007]
- 0.000015 mM for (3R)-6-cyclohexyl-3-(3-[[(cyclopropylsulfonyl)amino]methyl]-1,2,4-oxadiazol-5-yl)-N-hydroxyhexanamide; Homo sapiens [Fish 2007]
- 0.000017 mM for 2-(5-[(1R)-4-cyclohexyl-1-[2-(hydroxyamino)-2-oxoethyl]butyl]-1,2,4-oxadiazol-3-yl)-N,N-dimethylpyridine-4-carboxamide; Homo sapiens [Fish 2007]
- 0.000017 mM for 2-(5-[(1R)-4-cyclohexyl-1-[2-(hydroxyamino)-2-oxoethyl]butyl]-1,2,4-oxadiazol-3-yl)pyridine-4-carboxamide; Homo sapiens [Fish 2007]
- 0.000017 mM for 2-[(3R)-6-cyclohexyl-1-(hydroxyamino)-1-oxohexan-3-yl]-5-methyl-1,3-oxazole-4-carboxamide; Homo sapiens [Bailey 2008]
- 0.000017 mM for 2-[(3R)-6-cyclohexyl-1-(hydroxyamino)-1-oxohexan-3-yl]-N,N-dimethyl-5-methyl-1,3-oxazole-4-carboxamide; Homo sapiens [Bailey 2008]
- 0.000017 mM for 5-(5-[(1R)-4-cyclohexyl-1-[2-(hydroxyamino)-2-oxoethyl]butyl]-1,2,4-oxadiazol-3-yl)pyridine-3-carboxylic acid; Homo sapiens [Fish 2007]
- 0.000017 mM for 5-[(1R)-4-cyclohexyl-1-[2-(hydroxyamino)-2-oxoethyl]butyl]-N-[(4-methoxyphenyl)sulfonyl]-1,2,4-oxadiazole-3-carboxamide; Homo sapiens [Fish 2007]
- 0.000018 mM for (3R)-3-[3-(6-aminopyridin-3-yl)-1,2,4-oxadiazol-5-yl]-6-cyclohexyl-N-hydroxyhexanamide; Homo sapiens [Fish 2007]
- 0.000019 mM for (3R)-3-[3-[(acetylamino)methyl]-1,2,4-oxadiazol-5-yl]-6-cyclohexyl-N-hydroxyhexanamide; Homo sapiens [Fish 2007]
- 0.00002 mM for (3R)-6-cyclohexyl-N-hydroxy-3-(3-[2-[(methylsulfinyl)amino]ethyl]-1,2,4-oxadiazol-5-yl)hexanamide; Homo sapiens [Fish 2007]
- 0.000021 mM for (3R)-6-cyclohexyl-3-[3-[(ethylamino)methyl]-1,2,4-oxadiazol-5-yl]-N-hydroxyhexanamide; Homo sapiens [Fish 2007]
- 0.000021 mM for 5-[(3R)-6-cyclohexyl-1-(hydroxyamino)-1-oxohexan-3-yl]-N-isopropyl-1,2,4-oxadiazole-3-carboxamide; Homo sapiens [Bailey 2008]
- 0.000021 mM for cyclopropyl [(5-[(1R)-4-cyclohexyl-1-[2-(hydroxyamino)-2-oxoethyl]butyl]-1,2,4-oxadiazol-3-yl)methyl]amidosulfite; Homo sapiens [Fish 2007]
- 0.000021 mM for N-[(5-[(1R)-4-cyclohexyl-1-[2-(hydroxyamino)-2-oxoethyl]butyl]-1,2,4-oxadiazol-3-yl)carbonyl]glycine; Homo sapiens [Bailey 2008]
- 0.000023 mM for (3R)-6-cyclohexyl-N-hydroxy-3-(3-pyridin-3-yl-1,2,4-oxadiazol-5-yl)hexanamide; Homo sapiens [Fish 2007]
- 0.000023 mM for (3R)-6-cyclohexyl-N-hydroxy-3-(3-pyrimidin-2-yl-1,2,4-oxadiazol-5-yl)hexanamide; Homo sapiens [Fish 2007]
- 0.000023 mM for (3R)-6-cyclohexyl-N-hydroxy-3-[3-[(methylamino)methyl]-1,2,4-oxadiazol-5-yl]hexanamide; Homo sapiens [Fish 2007]
- 0.000024 mM for (3R)-6-cyclohexyl-N-hydroxy-3-[3-(pyrrolidin-1-ylmethyl)-1,2,4-oxadiazol-5-yl]hexanamide; Homo sapiens [Fish 2007]
- 0.000025 mM for (3R)-6-cyclohexyl-N-hydroxy-3-(3-pyridin-2-yl-1,2,4-oxadiazol-5-yl)hexanamide; Homo sapiens [Fish 2007]
- 0.000026 mM for ethyl [(5-[(1R)-4-cyclohexyl-1-[2-(hydroxyamino)-2-oxoethyl]butyl]-1,2,4-oxadiazol-3-yl)methyl]amidosulfite; Homo sapiens [Fish 2007]
- 0.000026 mM for phenyl [(5-[(1R)-4-cyclohexyl-1-[2-(hydroxyamino)-2-oxoethyl]butyl]-1,2,4-oxadiazol-3-yl)methyl]amidosulfite; Homo sapiens [Fish 2007]
- 0.000026 mM for pyridin-3-yl [(5-[(1R)-4-cyclohexyl-1-[2-(hydroxyamino)-2-oxoethyl]butyl]-1,2,4-oxadiazol-3-yl)methyl]amidosulfite; Homo sapiens [Fish 2007]
- 0.000027 mM for methyl [5-(5-[(1R)-4-cyclohexyl-1-[2-(hydroxyamino)-2-oxoethyl]butyl]-1,2,4-oxadiazol-3-yl)pyridin-2-yl]amidosulfite; Homo sapiens [Fish 2007]
- 0.000028 mM for (3R)-6-cyclohexyl-3-[3-[6-(dimethylamino)pyridin-3-yl]-1,2,4-oxadiazol-5-yl]-N-hydroxyhexanamide; Homo sapiens [Fish 2007]
- 0.000028 mM for (3R)-6-cyclohexyl-N-hydroxy-3-[3-(pyridin-4-ylmethyl)-1,2,4-oxadiazol-5-yl]hexanamide; Homo sapiens [Fish 2007]
- 0.000029 mM for (3R)-6-cyclohexyl-N-hydroxy-3-(3-[[(1-methylethyl)amino]methyl]-1,2,4-oxadiazol-5-yl)hexanamide; Homo sapiens [Fish 2007]
- 0.00003 mM for (3R)-6-cyclohexyl-N-hydroxy-3-[3-(6-methylpyridazin-3-yl)-1,2,4-oxadiazol-5-yl]hexanamide; Homo sapiens [Fish 2007]
- 0.00003 mM for 2-(5-[(1R)-4-cyclohexyl-1-[2-(hydroxyamino)-2-oxoethyl]butyl]-1,2,4-oxadiazol-3-yl)-N-methylpyridine-4-carboxamide; Homo sapiens [Fish 2007]
- 0.00003 mM for N-hydroxy-N3-[2-(4-methoxyphenyl)ethyl]-N3-[(4-[[(2-phenylethyl)carbamoyl]amino]phenyl)sulfonyl]-beta-alaninamide (pH and temperature not specified in the publication); Homo sapiens [Turtle 2012]
- 0.000031 mM for (3R)-6-cyclohexyl-3-[3-[(dimethylamino)methyl]-1,2,4-oxadiazol-5-yl]-N-hydroxyhexanamide; Homo sapiens [Fish 2007]
- 0.000032 mM for 4-(5-[(1R)-4-cyclohexyl-1-[2-(hydroxyamino)-2-oxoethyl]butyl]-1,2,4-oxadiazol-3-yl)benzoic acid; Homo sapiens [Fish 2007]
- 0.000033 mM for 5-[(1R)-4-cyclohexyl-1-[2-(hydroxyamino)-2-oxoethyl]butyl]-N-[(4-fluorophenyl)sulfonyl]-1,2,4-oxadiazole-3-carboxamide; Homo sapiens [Fish 2007]
- 0.000038 mM for methyl [(5-[(1R)-4-cyclohexyl-1-[2-(hydroxyamino)-2-oxoethyl]butyl]-1,2,4-oxadiazol-3-yl)methyl]methylamidosulfite; Homo sapiens [Fish 2007]
- 0.000039 mM for (3R)-6-cyclohexyl-N-hydroxy-3-[3-(1H-pyrazol-4-yl)-1,2,4-oxadiazol-5-yl]hexanamide; Homo sapiens [Fish 2007]
- 0.000042 mM for N-hydroxy-N3-[2-(4-methoxyphenyl)ethyl]-N3-[[4-([[4-(trifluoromethyl)phenyl]carbamoyl]amino)phenyl]sulfonyl]-beta-alaninamide (pH and temperature not specified in the publication); Homo sapiens [Turtle 2012]
- 0.000044 mM for 5-[(3R)-6-cyclohexyl-1-(hydroxyamino)-1-oxohexan-3-yl]-1,2,4-oxadiazole-3-carboxamide; Homo sapiens [Bailey 2008]
- 0.000046 mM for (3R)-6-cyclohexyl-3-[3-(2-furyl)-1,2,4-oxadiazol-5-yl]-N-hydroxyhexanamide; Homo sapiens [Fish 2007]
- 0.000059 mM for 5-(5-[(1R)-4-cyclohexyl-1-[2-(hydroxyamino)-2-oxoethyl]butyl]-1,2,4-oxadiazol-3-yl)pyridine-2-carboxylic acid; Homo sapiens [Fish 2007]
- 0.00006 mM for N-hydroxy-N3-[2-(4-methoxyphenyl)ethyl]-N3-([4-[(methylcarbamoyl)amino]phenyl]sulfonyl)-beta-alaninamide (pH and temperature not specified in the publication); Homo sapiens [Turtle 2012]
- 0.000073 mM for N3-([4-[(biphenyl-4-ylcarbamoyl)amino]phenyl]sulfonyl)-N-hydroxy-N3-[2-(4-methoxyphenyl)ethyl]-beta-alaninamide (pH and temperature not specified in the publication); Homo sapiens [Turtle 2012]
- 0.000074 mM for (3R)-6-cyclohexyl-N-hydroxy-3-[3-(4H-pyrazol-3-yl)-1,2,4-oxadiazol-5-yl]hexanamide; Homo sapiens [Fish 2007]
- 0.00008 mM for N-hydroxy-N3-[[4-(N'-hydroxycarbamimidoyl)phenyl]sulfonyl]-N3-[2-(4-methoxyphenyl)ethyl]-beta-alaninamide (pH and temperature not specified in the publication); Homo sapiens [Turtle 2012]
- 0.000088 mM for 1H-pyrazol-4-yl [(5-[(1R)-4-cyclohexyl-1-[2-(hydroxyamino)-2-oxoethyl]butyl]-1,2,4-oxadiazol-3-yl)methyl]amidosulfite; Homo sapiens [Fish 2007]
- 0.000092 mM for (3R)-6-cyclohexyl-N-hydroxy-3-[3-(1-methyl-1H-imidazol-2-yl)-1,2,4-oxadiazol-5-yl]hexanamide; Homo sapiens [Fish 2007]
- 0.000093 mM for N-hydroxy-N3-[2-(4-methoxyphenyl)ethyl]-N3-([4-[(phenylcarbamoyl)amino]phenyl]sulfonyl)-beta-alaninamide (pH and temperature not specified in the publication); Homo sapiens [Turtle 2012]
- 0.000098 mM for (3R)-3-[3-([[(aminooxy)sulfinyl]amino]methyl)-1,2,4-oxadiazol-5-yl]-6-cyclohexyl-N-hydroxyhexanamide; Homo sapiens [Fish 2007]
- 0.000107 mM for pyridin-2-yl [(5-[(1R)-4-cyclohexyl-1-[2-(hydroxyamino)-2-oxoethyl]butyl]-1,2,4-oxadiazol-3-yl)methyl]amidosulfite; Homo sapiens [Fish 2007]
- 0.000116 mM for (3R)-6-cyclohexyl-N-hydroxy-3-(3-phenyl-1,2,4-oxadiazol-5-yl)hexanamide; Homo sapiens [Fish 2007]
- 0.000122 mM for (3R)-3-[3-(aminomethyl)-1,2,4-oxadiazol-5-yl]-6-cyclohexyl-N-hydroxyhexanamide; Homo sapiens [Fish 2007]
- 0.000154 mM for ethyl 4-(5-[(1R)-4-cyclohexyl-1-[2-(hydroxyamino)-2-oxoethyl]butyl]-1,2,4-oxadiazol-3-yl)benzoate; Homo sapiens [Fish 2007]
- 0.000184 mM for ethyl 3-(5-[(1R)-4-cyclohexyl-1-[2-(hydroxyamino)-2-oxoethyl]butyl]-1,2,4-oxadiazol-3-yl)benzoate; Homo sapiens [Fish 2007]
- 0.00029 mM for N-hydroxy-N3-[2-(4-methoxyphenyl)ethyl]-N3-[[4-(methylsulfonyl)phenyl]sulfonyl]-beta-alaninamide (pH and temperature not specified in the publication); Homo sapiens [Turtle 2012]
- 0.0003 mM for N3-[(4-[[(4-chlorophenyl)carbamoyl]amino]phenyl)sulfonyl]-N-hydroxy-N3-[2-(4-methoxyphenyl)ethyl]-beta-alaninamide (pH and temperature not specified in the publication); Homo sapiens [Turtle 2012]
- 0.000324 mM for (3R)-3-[3-[(carbamoylamino)methyl]-1,2,4-oxadiazol-5-yl]-6-cyclohexyl-N-hydroxyhexanamide; Homo sapiens [Fish 2007]
- 0.00035 mM for N-hydroxy-N3-[(4-[[(4-methoxyphenyl)carbamoyl]amino]phenyl)sulfonyl]-N3-[2-(4-methoxyphenyl)ethyl]-beta-alaninamide (pH and temperature not specified in the publication); Homo sapiens [Turtle 2012]
- 0.00038 mM for N3-([4-[(diphenoxycarbamoyl)amino]phenyl]sulfonyl)-N-hydroxy-N3-[2-(4-methoxyphenyl)ethyl]-beta-alaninamide (pH and temperature not specified in the publication); Homo sapiens [Turtle 2012]
- 0.0004 mM for N-hydroxy-N3-[[3-(N'-hydroxycarbamimidoyl)phenyl]sulfonyl]-N3-[2-(4-methoxyphenyl)ethyl]-beta-alaninamide (pH and temperature not specified in the publication); Homo sapiens [Turtle 2012]
- 0.00041 mM for 4-[[3-(hydroxyamino)-3-oxopropyl][2-(4-methoxyphenyl)ethyl]sulfamoyl]-N-phenylbenzamide (pH and temperature not specified in the publication); Homo sapiens [Turtle 2012]
- 0.00047 mM for N3-([4-[amino(phenylsulfonyl)methyl]phenyl]sulfonyl)-N-hydroxy-N3-[2-(4-methoxyphenyl)ethyl]-beta-alaninamide (pH and temperature not specified in the publication); Homo sapiens [Turtle 2012]
- 0.00078 mM for N3-([4-[(diphenylcarbamoyl)amino]phenyl]sulfonyl)-N-hydroxy-N3-[2-(4-methoxyphenyl)ethyl]-beta-alaninamide (pH and temperature not specified in the publication); Homo sapiens [Turtle 2012]
- 0.0009 mM for N-hydroxy-N3-[(4-methoxyphenyl)sulfonyl]-N3-(2-phenylethyl)-beta-alaninamide (pH and temperature not specified in the publication); Homo sapiens [Turtle 2012]
- 0.001 mM for 4-[[3-(hydroxyamino)-3-oxopropyl](2-phenylethyl)sulfamoyl]benzoic acid (pH and temperature not specified in the publication); Homo sapiens [Turtle 2012]
- 0.001 mM for N-hydroxy-N3-[2-(4-methoxyphenyl)ethyl]-N3-[(4-methoxyphenyl)sulfonyl]-beta-alaninamide (pH and temperature not specified in the publication); Homo sapiens [Turtle 2012]
- 0.001 mM for N3-(cyclohexylmethyl)-N-hydroxy-N3-[(4-methoxyphenyl)sulfonyl]-beta-alaninamide (pH and temperature not specified in the publication); Homo sapiens [Turtle 2012]
- 0.0017 mM for N-hydroxy-N3-(4-methoxyphenyl)-N3-[(4-methoxyphenyl)sulfonyl]-beta-alaninamide (pH and temperature not specified in the publication); Homo sapiens [Turtle 2012]
- 0.0017 mM for N3-butan-2-yl-N-hydroxy-N3-[(4-methoxyphenyl)sulfonyl]-beta-alaninamide (pH and temperature not specified in the publication); Homo sapiens [Turtle 2012]
- 0.0022 mM for N-hydroxy-N3-(2-phenylethyl)-N3-(phenylsulfonyl)-beta-alaninamide (pH and temperature not specified in the publication); Homo sapiens [Turtle 2012]
- 0.0023 mM for N-hydroxy-N3-[2-(3-methoxyphenyl)ethyl]-N3-[(4-methoxyphenyl)sulfonyl]-beta-alaninamide (pH and temperature not specified in the publication); Homo sapiens [Turtle 2012]
- 0.0028 mM for N2-benzyl-N-hydroxy-N2-[(4-methoxyphenyl)sulfonyl]-L-alpha-asparagine (pH and temperature not specified in the publication); Homo sapiens [Turtle 2012]
- 0.003 mM for N-hydroxy-N3-[(4-methoxyphenyl)sulfonyl]-N3-phenyl-b-alaninamide (pH and temperature not specified in the publication); Homo sapiens [Turtle 2012]
- 0.0045 mM for N3-benzyl-N-hydroxy-N3-[(4-methoxyphenyl)sulfonyl]-beta-alaninamide (pH and temperature not specified in the publication); Homo sapiens [Turtle 2012]
- 0.0047 mM for N2-[2-(4-methoxyphenyl)ethyl]-N2-[[4-(methylsulfonyl)phenyl]sulfonyl]-N-sulfanylglycinamide (pH and temperature not specified in the publication); Homo sapiens [Turtle 2012]
- 0.0049 mM for N-hydroxy-4-[[(4-methoxyphenyl)sulfonyl](2-phenylethyl)amino]butanamide (pH and temperature not specified in the publication); Homo sapiens [Turtle 2012]
- 0.0067 mM for N3-(butylsulfonyl)-N-hydroxy-N3-[2-(4-methoxyphenyl)ethyl]-beta-alaninamide (pH and temperature not specified in the publication); Homo sapiens [Turtle 2012]
- 0.0071 mM for N-hydroxy-N3-[[2-(N'-hydroxycarbamimidoyl)phenyl]sulfonyl]-N3-[2-(4-methoxyphenyl)ethyl]-beta-alaninamide (pH and temperature not specified in the publication); Homo sapiens [Turtle 2012]
- 0.0081 mM for N-hydroxy-N3-[(4-methoxyphenyl)sulfonyl]-N3-[2-(pyridin-2-yl)ethyl]-beta-alaninamide (pH and temperature not specified in the publication); Homo sapiens [Turtle 2012]
- 0.0091 mM for N-hydroxy-N3-[2-(4-methoxyphenyl)ethyl]-N3-[[2-(methylsulfonyl)phenyl]sulfonyl]-beta-alaninamide (pH and temperature not specified in the publication); Homo sapiens [Turtle 2012]
- 0.0094 mM for N-[2-(4-methoxyphenyl)ethyl]-4-(methylsulfonyl)-N-(2-sulfanylethyl)benzenesulfonamide (pH and temperature not specified in the publication); Homo sapiens [Turtle 2012]
- 0.01 mM for 4-[benzyl[(4-methoxyphenyl)sulfonyl]amino]-N-hydroxybutanamide (pH and temperature not specified in the publication); Homo sapiens [Turtle 2012]
- 0.01 mM for N-hydroxy-N2-[(4-methoxyphenyl)sulfonyl]-L-alpha-asparagine (pH and temperature not specified in the publication); Homo sapiens [Turtle 2012]
- 0.011 mM for N-hydroxy-N3-[(4-methoxyphenyl)sulfonyl]-N3-[2-(4-nitrophenyl)ethyl]-beta-alaninamide (pH and temperature not specified in the publication); Homo sapiens [Turtle 2012]
- 0.013 mM for N3-[2-(4-methoxyphenyl)ethyl]-N3-[[4-(methylsulfonyl)phenyl]sulfonyl]-N-sulfanyl-beta-alaninamide (pH and temperature not specified in the publication); Homo sapiens [Turtle 2012]
- 0.014 mM for N-[2-(4-methoxyphenyl)ethyl]-4-(methylsulfonyl)-N-(3-sulfanylpropyl)benzenesulfonamide (pH and temperature not specified in the publication); Homo sapiens [Turtle 2012]
- 0.016 mM for N2-benzyl-N-hydroxy-N2-[(4-methoxyphenyl)sulfonyl]glycinamide (pH and temperature not specified in the publication); Homo sapiens [Turtle 2012]
- 0.017 mM for N3-[(4-tert-butylphenyl)sulfonyl]-N-hydroxy-N3-(2-phenylethyl)-beta-alaninamide (pH and temperature not specified in the publication); Homo sapiens [Turtle 2012]
- 0.018 mM for N-hydroxy-N2-[(4-methoxyphenyl)sulfonyl]-N2-(2-phenylethyl)glycinamide (pH and temperature not specified in the publication); Homo sapiens [Turtle 2012]
- 0.018 mM for N-hydroxy-N2-[2-(4-methoxyphenyl)ethyl]-N2-[(4-methoxyphenyl)sulfonyl]glycinamide (pH and temperature not specified in the publication); Homo sapiens [Turtle 2012]
- 0.019 mM for N2-(4-chlorobenzyl)-N-hydroxy-N2-[(4-methoxyphenyl)sulfonyl]glycinamide (pH and temperature not specified in the publication); Homo sapiens [Turtle 2012]
- 0.023 mM for N-hydroxy-N3-[(4-methoxyphenyl)sulfonyl]-N3-[2-(4-sulfamoylphenyl)ethyl]-beta-alaninamide (pH and temperature not specified in the publication); Homo sapiens [Turtle 2012]
- 0.028 mM for N-hydroxy-4-[[(4-methoxyphenyl)sulfonyl](phenyl)amino]butanamide (pH and temperature not specified in the publication); Homo sapiens [Turtle 2012]
- 0.029 mM for N-hydroxy-N2-(4-methoxybenzyl)-N2-[(4-methoxyphenyl)sulfonyl]glycinamide (pH and temperature not specified in the publication); Homo sapiens [Turtle 2012]
- 0.034 mM for N2-(4-fluorobenzyl)-N-hydroxy-N2-[(4-methoxyphenyl)sulfonyl]glycinamide (pH and temperature not specified in the publication); Homo sapiens [Turtle 2012]
- 0.04 mM for N2-[2-(carboxymethyl)-4-(hydroxyamino)-4-oxobutanoyl]-N-methyl-L-alpha-glutamine (pH and temperature not specified in the publication); Homo sapiens [Turtle 2012]
- 0.042 mM for 1-acetyl-L-prolyl-L-tyrosyl-L-tyrosyl-N-hydroxyglycinamide (pH and temperature not specified in the publication); Homo sapiens [Turtle 2012]
- 0.042 mM for N3-[2-(3,4-dimethoxyphenyl)ethyl]-N-hydroxy-N3-[(4-methoxyphenyl)sulfonyl]-beta-alaninamide (pH and temperature not specified in the publication); Homo sapiens [Turtle 2012]
- 0.055 mM for N2-(butylsulfonyl)-N-hydroxy-N2-[2-(4-methoxyphenyl)ethyl]glycinamide (pH and temperature not specified in the publication); Homo sapiens [Turtle 2012]
- 0.067 mM for N-hydroxy-N2-[(4-methoxyphenyl)sulfonyl]-N2-[4-(trifluoromethyl)benzyl]glycinamide (pH and temperature not specified in the publication); Homo sapiens [Turtle 2012]
- 0.069 mM for N-hydroxy-N2-[(4-methoxyphenyl)sulfonyl]-N2-phenylglycinamide (pH and temperature not specified in the publication); Homo sapiens [Turtle 2012]
- 0.073 mM for N-hydroxy-N2-(4-methoxyphenyl)-N2-[(4-methoxyphenyl)sulfonyl]glycinamide (pH and temperature not specified in the publication); Homo sapiens [Turtle 2012]
- 0.081 mM for N-hydroxy-N3-[(4-methoxyphenyl)sulfonyl]-N3-[2-(morpholin-4-yl)ethyl]-beta-alaninamide (pH and temperature not specified in the publication); Homo sapiens [Turtle 2012]
- 0.085 mM for N2-[3-carboxy-2-(sulfanylmethyl)propanoyl]-N-methyl-L-alpha-glutamine (pH and temperature not specified in the publication); Homo sapiens [Turtle 2012]
- 0.1 mM for N-[2-[carbamoyl(hydroxy)amino]ethyl]-N-[2-(4-methoxyphenyl)ethyl]-4-(methylsulfonyl)benzenesulfonamide (above, pH and temperature not specified in the publication); Homo sapiens [Turtle 2012]
- 0.102 mM for N2-(diphenylmethyl)-N-hydroxy-N2-[(4-methoxyphenyl)sulfonyl]glycinamide (pH and temperature not specified in the publication); Homo sapiens [Turtle 2012]
- 0.112 mM for N2-butan-2-yl-N-hydroxy-N2-[(4-methoxyphenyl)sulfonyl]glycinamide (pH and temperature not specified in the publication); Homo sapiens [Turtle 2012]
- 0.166 mM for N-hydroxy-N3-[(4-methoxyphenyl)sulfonyl]-beta-alaninamide (pH and temperature not specified in the publication); Homo sapiens [Turtle 2012]
- 0.167 mM for butyl [[2-(hydroxyamino)-2-oxoethyl][(4-methoxyphenyl)sulfonyl]amino]acetate (pH and temperature not specified in the publication); Homo sapiens [Turtle 2012]
- 0.345 mM for [[2-(hydroxyamino)-2-oxoethyl][(4-methoxyphenyl)sulfonyl]amino]acetic acid (pH and temperature not specified in the publication); Homo sapiens [Turtle 2012]
- 1.5 mM for N-[(hydroxyamino)methyl]-L-alpha-aspartyl-N-methyl-L-alpha-glutamine (pH and temperature not specified in the publication); Homo sapiens [Turtle 2012]

Enzyme: EC 3.4.24.19: procollagen C-endopeptidase.

References:
[Hojima 1985] Hojima, Y.; van der Rest, M.; Prockop, P.J. Type I procollagen carboxyl-terminal proteinase from chick embryo tendons. Purification and characterization (1985), J. Biol. Chem., 260, 15996-16003.
[Davidson 1979] Davidson, J.M.; Mc Eneany, L.S.G.; Bornstein, P. Procollagen processing. Limited proteolysis of COOH-terminal extension peptides by a cathepsin-like protease secreted by tendon fibroblasts (1979), Eur. J. Biochem., 100, 551-558.
[Njieha 1982] Njieha, F.K.; Morikawa, T.; Tuderman, L.; Prockop, D.J. Partial purification of a procollagen C-proteinase. Inhibition by synthetic peptides and sequential cleavage of type I procollagen (1982), Biochemistry, 21, 757-764.
[Hojima 1994] Hojima, Y.; Behta, B.; Romanic, A.M.; Prockop, D.J. Cadmium ions inhibit procollagen C-proteinase and cupric ions inhibit procollagen N-proteinase (1994), Matrix Biol., 14, 113-120.
[Kessler 1986] Kessler, E.; Adar, R.; Goldberg, B.; Niece, R. Partial purification and characterization of a procollagen C-proteinase from the culture medium of mouse fibroblasts (1986), Coll. Relat. Res., 6, 249-266.
[Kessler 2004] Kessler, E. Procollagen C-endopeptidase (2004), Handbook of Proteolytic Enzymes(Barrett,A. J. ,Rawlings,N. D. ,Woessner,J. F. ,Eds. )Academic Press, 1, 609-617.
[Fish 2007] Fish, P.V.; Allan, G.A.; Bailey, S.; Blagg, J.; Butt, R.; Collis, M.G.; Greiling, D.; James, K.; Kendall, J.; McElroy, A.; McCleverty, D.; Reed, C.; Webster, R.; Whitlock, G.A. Potent and selective nonpeptidic inhibitors of procollagen C-proteinase (2007), J. Med. Chem., 50, 3442-3456.
[Bailey 2008] Bailey, S.; Fish, P.V.; Billotte, S.; Bordner, J.; Greiling, D.; James, K.; McElroy, A.; Mills, J.E.; Reed, C.; Webster, R. Succinyl hydroxamates as potent and selective non-peptidic inhibitors of procollagen C-proteinase: design, synthesis, and evaluation as topically applied, dermal anti-scarring agents (2008), Bioorg. Med. Chem. Lett., 18, 6562-6567.
[Turtle 2012] Turtle, E.; Chow, N.; Yang, C.; Sosa, S.; Bauer, U.; Brenner, M.; Solow-Cordero, D.; Ho, W.B. Design and synthesis of procollagen C-proteinase inhibitors (2012), Bioorg. Med. Chem. Lett., 22, 7397-7401.